Caption: Schematic diagram for cell apoptosis induced by αNAC depletion. FADD exclusively mediates αNAC anti-apoptotic effect. The one of the downstream pathway of FADD is JNK pathway. MEKK1, ASK1, and (or) other kinases transduce the signal from FADD to JNK. There is another (or others) pathway partially mediated the apoptotic effect of αNAC depletion in JNK-independent manner
Paper: αNAC inhibition of the FADD-JNK axis plays anti-apoptotic role in multiple cancer cells. W Zeng, et al. Cell Death Dis. 2014 Jun;5(6):e1282. PMC4611707, F8
Pathway figure: Schematic diagram for cell apoptosis induced by ANAC depletion
